MNXR179546: RXN0-1441

Reaction: ADP-beta-D-ribose = alpha-D-ribofuranose 5-phosphate + AMP
Not balanced or not checked.

The same reaction in each source database:
- ModelSEED rxn30976 (RXN0-1441; reac_1143): ADPribose = AMP + ribose-5-phosphate
